N-acetylneuraminate degradation in Yersinia pseudotuberculosis serotype IB (strain PB1/+)

Class: Amino-sugar metabolism

Sub-pathway: D-fructose 6-phosphate from N-acetylneuraminate
Step 2 of 5: N-acetylmannosamine kinase, gene nanK (YPTS_2839), UniProt B2K945, EC 2.7.1.60
  an N-acyl-D-mannosamine + ATP = an N-acyl-D-mannosamine 6-phosphate + ADP + H(+) [RHEA:23832]
  Function: Catalyzes the phosphorylation of N-acetylmannosamine (ManNAc) to ManNAc-6-P.
  Evidence for the pathway: by sequence model
Step 3 of 5: N-acetylmannosamine-6-phosphate 2-epimerase, gene nanE (YPTS_2842), UniProt B2K948, EC 5.1.3.9
  an N-acyl-D-mannosamine 6-phosphate => an N-acyl-D-glucosamine 6-phosphate [RHEA:23932]
  aldehydo-N-acetyl-D-mannosamine 6-phosphate => N-acetyl-D-glucosamine 6-phosphate [RHEA:25257]
  Function: Epimerase involved in the degradation of sialic acid. Converts N-acetylmannosamine-6-phosphate (ManNAc-6-P) to N-acetylglucosamine-6-phosphate (GlcNAc-6-P).
  Evidence for the pathway: by sequence model
Step 5 of 5: Glucosamine-6-phosphate deaminase, gene nagB (YPTS_1177), UniProt B2K8A2, EC 3.5.99.6
  alpha-D-glucosamine 6-phosphate + H2O = beta-D-fructose 6-phosphate + NH4(+) [RHEA:12172]
  Regulation: Allosterically activated by N-acetylglucosamine 6-phosphate (GlcNAc6P).
  Evidence for the pathway: by sequence model
